Part of the Expression Mapper output for valine, leucine, and isoleucine metabolism, adapted from KEGG map 290
Pathway Processor: A Tool for Integrating Whole-Genome Expression Results into Metabolic Networks. Paul Grosu, et al. Genome Res. 2002 Jul;12(7):1121-1126. PMC186628, F2

Part of the Expression Mapper output for valine, leucine, and isoleucine metabolism, adapted from KEGG map 290. The text is colored red if the relative change in gene expression is ≥1, and green if it is <1. The intensity of the color is proportional to the magnitude of the differential expression. The presence of a gray box indicates that the corresponding step in the biochemical pathway requires multiple gene products.

Automatic matches of the figure's words to Homo sapiens gene names (unchecked): CD5, PRRC2A, DDX39B
